ModelSEED model template for fungi. Each reaction is followed by the functional roles that bring it into a model.

H2O + Nonane-4,6-dione <=> H+ + Butyrate + 2-Pentanone (rxn02683; conditional)
Isopiperitenone <=> Piperitenone (rxn02684; conditional)
NAD + 5,12-Dihydroxanthommatin <=> NADH + H+ + Xanthommatin (rxn02686; conditional)
NAD + (R)-Mandelate <=> NADH + H+ + Benzoylformate (rxn02687; conditional)
NAD + (S)-Mandelate <=> NADH + H+ + Benzoylformate (rxn02689; gapfilling)
H2O + H+ + Blasticidin S <=> NH3 + Deaminohydroxyblasticidin S (rxn02694; conditional)
H2O + Diketopiperazine <=> Glycylglycine (rxn02700; conditional)
NADPH + O2 + H+ + Indolelactate <=> H2O + NADP + 6-Hydroxyindolelactate (rxn02701; gapfilling)
ATP + Volemulose <=> ADP + H+ + Sedoheptulose 1-phosphate (rxn02703; conditional)
NADP + (2S)-Flavan-4-ol <=> NADPH + H+ + (2S)-Flavanone (rxn02709; conditional)
  requires: flavanone 4-reductase (EC 1.1.1.234)
CoA + H+ + (3S,4S)-3-Hydroxytetradecane-1,3,4-tricarboxylate <=> H2O + 2-Oxoglutarate + Lauroyl-CoA (rxn02721; conditional)
NAD + Leukotriene B4 <=> NADH + H+ + 12-Keto-LTB4 (rxn02724; gapfilling)
NADP + Leukotriene B4 <=> NADPH + H+ + 12-Keto-LTB4 (rxn02725; gapfilling)
H2O + Leukotriene C4 <=> L-Glutamate + LTD4 (rxn02727; conditional)
NADPH + H+ + UDP-4-oxo-6-deoxy-D-glucose <=> NADP + UDP-L-rhamnose (rxn02735; gapfilling)
NAD + 1,2-Dihydrosantonin <=> NADH + H+ + alpha-Santonin (rxn02738; conditional)
NADP + 1,2-Dihydrosantonin <=> NADPH + H+ + alpha-Santonin (rxn02739; conditional)
H2O + 1-Methyladenosine <=> D-Ribose + 1-Methyladenine (rxn02741; conditional)
NAD + 10-Hydroxydecanoate <=> NADH + H+ + 10-Oxodecanoate (rxn02742; conditional)
  requires: omega-hydroxydecanoate dehydrogenase (EC 1.1.1.66)
H+ + 3MOP <=> CO2 + 2-Methylbutanal (rxn02748; conditional)
NADP + 3-Nitropropanoate <=> NADPH + H+ + 3-Nitroacrylate (rxn02753; conditional)
H2O + Glycyrrhizin <=> Enoxolone + 1,2-beta-D-Glucuronosyl-D-glucuronate (rxn02755; conditional)
NADP + 3-Methyloxindole <=> NADPH + H+ + 3-Methyleneoxindole (rxn02763; conditional)
S-Adenosyl-L-methionine + 6-Hydroxymellein <=> S-Adenosyl-homocysteine + H+ + 6-Methoxymellein (rxn02765; conditional)
H2O + Xanthurenate <=> 4-(2-Amino-3-hydroxyphenyl)-2,4-dioxobutanoate (rxn02780; gapfilling)
NAD + 2-Butyne-1,4-diol <=> NADH + H+ + 4-Hydroxy-2-butynal (rxn02785; conditional)
  requires: 2-alkyn-1-ol dehydrogenase (EC 1.1.1.165)
Sinapoyl-CoA + Tartronic acid <=> CoA + Sinapoyltartronate (rxn02787; conditional)
H2O + 3-(ADP)-2-phosphoglycerate <=> Phosphate + 3-(ADP)-glycerate (rxn02790; conditional)
ATP + Isobutyrate <=> ADP + 2-Methylpropionyl phosphate (rxn02812; conditional)
CO2 + 4-Guanidinobutanal <=> H+ + 2-Oxoarginine (rxn02817; gapfilling)
Benzyl thiocyanate <=> Benzyl isothiocyanate (rxn02818; conditional)
H2O + Digalactosylceramide <=> Galactose + Cerebroside (rxn02822; gapfilling)
S-Adenosyl-L-methionine + Phenylethanolamine <=> S-Adenosyl-homocysteine + H+ + N-Methylphenylethanolamine (rxn02833; conditional)
H2O + NAD + 2-Acetamidofluorene <=> NADH + H+ + N-Hydroxy-2-acetamidofluorene (rxn02839; conditional)
H2O + NADP + 2-Acetamidofluorene <=> NADPH + H+ + N-Hydroxy-2-acetamidofluorene (rxn02840; conditional)
NAD + 2-Deoxy-D-gluconate <=> NADH + H+ + 3-Dehydro-2-deoxy-D-gluconate (rxn02842; conditional)
  requires: 2-deoxy-D-gluconate 3-dehydrogenase (EC 1.1.1.125)
Malonyl-CoA + 3,4-Dichloroaniline <=> CoA + N-(3,4-Dichlorophenyl)-malonamate (rxn02843; conditional)
H2O + 4-Acetamidobutanoyl-CoA <=> Acetate + 4-Aminobutanoyl-CoA (rxn02847; conditional)
L-Glutaminyl-peptide <=> NH3 + 5-Oxoprolyl-peptide (rxn02849; conditional)
2 NADP + (+/-)-trans-Acenaphthene-1,2-diol <=> 2 NADPH + 2 H+ + Acenaphthoquinone (rxn02850; conditional)
  requires: trans-acenaphthene-1,2-diol dehydrogenase (EC 1.10.1.1)
O-Acetyl-L-serine + 3,4-Dihydroxypyridine <=> Acetate + H+ + 3-(3,4-Dihydroxypyridin-1-yl)-L-alanine (rxn02862; conditional)
NADP + 3alpha-Hydroxyglycyrrhetinate <=> NADPH + H+ + 3-Oxoglycyrrhetinate (rxn02868; conditional)
  requires: 3alpha-hydroxyglycyrrhetinate dehydrogenase (EC 1.1.1.230)
(3Z)-Dodecenoyl-CoA <=> (2E)-Dodecenoyl-CoA (rxn02869; conditional)
  requires: dodecenoyl-CoA isomerase (EC 5.3.3.8)
H2O + Penicillin G <=> PACT + 6-Aminopenicillanate (rxn02871; conditional)
NADP + Ethyl (R)-3-hydroxyhexanoate <=> NADPH + H+ + Ethyl butyrylacetate (rxn02872; conditional)
  requires: (R)-3-hydroxyacid-ester dehydrogenase (EC 1.1.1.279)
NADP + Ethyl (S)-3-hydroxyhexanoate <=> NADPH + H+ + Ethyl butyrylacetate (rxn02873; conditional)
  requires: (S)-3-hydroxyacid-ester dehydrogenase (EC 1.1.1.280)
UDP-glucose + Hydroxyanthraquinone <=> UDP + H+ + Glucosyloxyanthraquinone (rxn02874; conditional)
H2O + N-Acetylmuramoyl-Ala <=> L-Alanine + N-Acetyl-D-muramoate (rxn02875; conditional)
H2O + Bz-Arg-p-nitroanilide <=> H+ + p-Nitroaniline + N-Benzoyl-D-arginine (rxn02876; conditional)
H2O + Phorbol-12,13-dibutyrate <=> H+ + Butyrate + Phorbol 13-butanoate (rxn02879; conditional)
UDP-glucose + 13-Hydroxydocosanoate <=> UDP + H+ + 13-beta-D-Glucosyloxydocosanoate (rxn02880; conditional)
H+ + 5-Carboxy-2-oxohept-3-enedioate <=> CO2 + 2-Oxohept-3-enedioate (rxn02884; conditional)
H+ + 3-Hydroxy-L-glutamate <=> CO2 + GABOB (rxn02886; conditional)
2 H2O + 4-Chlorobenzyl cyanide <=> NH3 + 4-Chlorophenylacetate (rxn02891; conditional)
  requires: arylacetonitrilase (EC 3.5.5.5)
H2O + 4-Methylumbelliferyl acetate <=> Acetate + H+ + Hymecromone (rxn02892; conditional)
Tetrahydroxypteridine <=> Xanthine-8-carboxylate (rxn02902; conditional)
Geranylgeranyl diphosphate + sn-Glyceryl phosphate <=> PPi + H+ + sn-3-O-(Geranylgeranyl)glycerol 1-phosphate (rxn02903; gapfilling)
(S)-4-Hydroxymandelate <=> (R)-4-Hydroxymandelate (rxn02904; conditional)
NADP + 21-Hydroxypregnenolone <=> NADPH + H+ + DOC (rxn02906; gapfilling)
16alpha-Hydroxyprogesterone <=> H2O + 16-Dehydroprogesterone (rxn02908; conditional)
H2O + 2-Carboxy-D-arabinitol 1-phosphate <=> Phosphate + 2-Carboxy-D-arabinitol (rxn02909; conditional)
S-Adenosyl-L-methionine + Isobutyraldehyde oxime <=> S-Adenosyl-homocysteine + H+ + 2-Methylpropanal O-methyloxime (rxn02910; conditional)
NAD + (S)-3-(Imidazol-5-yl)lactate <=> NADH + 2 H+ + Imidazole pyruvate (rxn02923; conditional)
  requires: 3-(imidazol-5-yl)lactate dehydrogenase (EC 1.1.1.111)
NADP + (S)-3-(Imidazol-5-yl)lactate <=> NADPH + 2 H+ + Imidazole pyruvate (rxn02924; conditional)
  requires: 3-(imidazol-5-yl)lactate dehydrogenase (EC 1.1.1.111)
H2O + Dioctyl phthalate <=> H+ + 2-Ethyl-1-hexanol + 2-Ethylhexyl phthalate (rxn02932; conditional)
H+ + 3-Phospho-D-erythronate <=> H2O + Phosphoenol-4-deoxy-3-tetrulosonate (rxn02936; conditional)
H+ + Lipoamide + 3MOP <=> CO2 + S-(2-Methylbutanoyl)-dihydrolipoamide (rxn02950; gapfilling)
2 NADH + 2 H+ + 4-Nitroquinoline 1-oxide <=> H2O + 2 NAD + 4-Hydroxyaminoquinoline N-oxide (rxn02951; conditional)
2 NADPH + 2 H+ + 4-Nitroquinoline 1-oxide <=> H2O + 2 NADP + 4-Hydroxyaminoquinoline N-oxide (rxn02952; conditional)
NAD + Propane-1,2-diol 1-phosphate <=> NADH + H+ + Acetol phosphate (rxn02958; conditional)
  requires: propanediol-phosphate dehydrogenase (EC 1.1.1.7)
CO2 + Ciliatine <=> H+ + Phosphonoalanine (rxn02960; gapfilling)
NADP + 7alpha-Hydroxycholesterol <=> NADPH + H+ + 7alpha-Hydroxycholest-4-en-3-one (rxn02973; conditional)
  requires: cholest-5-ene-3beta,7alpha-diol 3beta-dehydrogenase (EC 1.1.1.181)
H2O + Methyl-2-alpha-L-fucopyranosyl-beta-D-galactoside <=> L-Fucose + Methyl beta-D-galactoside (rxn02977; conditional)
N-Hydroxy-4-acetylaminobiphenyl <=> N-Acetoxy-4-aminobiphenyl (rxn02978; conditional)
NADP + Phosphate + L-Glutamate1-semialdehyde <=> NADPH + H+ + L-Glutamyl 1-phosphate (rxn02990; gapfilling)
H2O + NADP + Methyl yellow <=> NADPH + H+ + 4-(Dimethylamino)phenylazoxybenzene (rxn02995; conditional)
NAD + trans-4-Hydroxycyclohexanecarboxylate <=> NADH + H+ + 4-Oxocyclohexanecarboxylate (rxn02999; conditional)
  requires: 4-hydroxycyclohexanecarboxylate dehydrogenase (EC 1.1.1.226)
H2O + S-Methyl-3-phospho-1-thio-D-glycerate <=> Phosphate + S-Methyl-1-thio-D-glycerate (rxn03002; conditional)
NAD + Androstan-3alpha,17beta-diol <=> NADH + H+ + Androstanolone (rxn03008; conditional)
  requires: 3alpha(or 20beta)-hydroxysteroid dehydrogenase (EC 1.1.1.53)
NAD + Thiomorpholine 3-carboxylate <=> NADH + 2 H+ + 3,4-Dehydrothiomorpholine-3-carboxylate (rxn03014; conditional)
NADP + Thiomorpholine 3-carboxylate <=> NADPH + 2 H+ + 3,4-Dehydrothiomorpholine-3-carboxylate (rxn03015; conditional)
NADP + 5alpha-Androstan-3beta,17beta-diol <=> NADPH + H+ + Androstanolone (rxn03017; conditional)
  requires: 3beta(or 20alpha)-hydroxysteroid dehydrogenase (EC 1.1.1.210)
3,5-Dichloro-2,5-dihydro-2-oxofuran-5-acetate <=> H+ + 2,4-Dichloro-cis,cis-muconate (rxn03018; conditional)
PPi + 2,4-Dioxotetrahydropyrimidine D-ribonucleotide <=> PRPP + 2,4-Dioxotetrahydropyrimidine (rxn03019; conditional)
H2O + L-Mimosine <=> L-Serine + 3-Hydroxy-4H-pyrid-4-one (rxn03022; conditional)
UDP-glucose + Sarsasapogenin <=> UDP + H+ + (25S)-5beta-Spirostan-3beta-ol 3-O-beta-D-glucoside (rxn03029; conditional)
p-Nitrophenyl-3-ketovalidamine <=> p-Nitroaniline + 5D-(5/6)-5-C-(Hydroxymethyl)-2,6-dihydroxy-2-cyclohexen-1-one (rxn03032; conditional)
NADP + Benzyl (2R,3S)-2-methyl-3-hydroxybutanoate <=> NADPH + H+ + Benzyl 2-methyl-3-oxobutanoate (rxn03033; conditional)
  requires: benzyl-2-methyl-hydroxybutyrate dehydrogenase (EC 1.1.1.217)
H2O + Glycoprotein N-acetyl-D-glucosaminyl-phospho-D-mannose <=> H+ + N-Acetyl-D-glucosamine + Glycoprotein phospho-D-mannose (rxn03036; conditional)
NADP + Diethyl (2R,3R)-2-methyl-3-hydroxysuccinate <=> NADPH + H+ + Diethyl oxalpropionate (rxn03045; conditional)
  requires: diethyl 2-methyl-3-oxosuccinate reductase (EC 1.1.1.229)
ATP + Guanidinoethyl methyl phosphate <=> ADP + H+ + N'-Phosphoguanidinoethyl methyl phosphate (rxn03046; conditional)
S-Adenosyl-L-methionine + 3,3',4',5,7,8-Hexahydroxyflavone <=> S-Adenosyl-homocysteine + 2 H+ + 3,3',4',5,7-Pentahydroxy-8-methoxyflavone (rxn03049; conditional)
4-Carboxy-4-hydroxy-2-oxoadipate <=> H2O + 4-Carboxy-2-hydroxy-cis,cis-muconate (rxn03050; conditional)
NAD + (+/-)-6-Hydroxy-3-oxo-alpha-ionol <=> NADH + H+ + (+/-)-6-Hydroxy-3-oxo-alpha-ionone (rxn03053; gapfilling)
Parapyruvate <=> H2O + 4-Carboxy-2-oxo-4-pentanoate (rxn03054; gapfilling)
S-Adenosyl-L-methionine + N-Benzoyl-4-hydroxyanthranilate <=> S-Adenosyl-homocysteine + H+ + N-Benzoyl-4-O-methoxyanthranilate (rxn03058; conditional)
S-Adenosyl-L-methionine + Nalpha,Nalpha-Dimethyl-L-histidine <=> S-Adenosyl-homocysteine + H+ + Hercynine (rxn03065; conditional)
  requires: dimethylhistidine N-methyltransferase (EC 2.1.1.44)
UDP-N-acetylglucosamine + Estradiol-17alpha 3-D-glucuronoside <=> UDP + H+ + 17alpha-(N-Acetyl-D-glucosaminyl)-estradiol 3-D-glucuronoside (rxn03076; conditional)
  requires: steroid N-acetylglucosaminyltransferase (EC 2.4.1.39)
H2O + NADP + 4-Carboxy-2-hydroxymuconate semialdehyde <=> NADPH + 2 H+ + 4-Carboxy-2-hydroxy-cis,cis-muconate (rxn03078; conditional)
  requires: 2-hydroxy-4-carboxymuconate semialdehyde hemiacetal dehydrogenase (EC 1.1.1.312)
S-Adenosyl-L-methionine + 2-(3-Carboxy-3-aminopropyl)-L-histidine <=> S-Adenosyl-homocysteine + H+ + 2-[3-Carboxy-3-(methylammonio)propyl]-L-histidine (rxn03091; conditional)
H2O + Glycodeoxycholate <=> Glycine + Deoxycholate (rxn03094; conditional)
H2O + Taurodeoxycholate <=> Taurine + Deoxycholate (rxn03095; conditional)
H2O + 4-Carboxy-2-hydroxymuconate semialdehyde <=> Formate + H+ + 4-Carboxy-2-oxo-4-pentanoate (rxn03096; gapfilling)
H2O + 5-(4-Acetoxybut-1-ynyl)-2,2'-bithiophene <=> Acetate + H+ + 5-(4-Hydroxybut-1-ynyl)-2,2'-bithiophene (rxn03098; conditional)
NADH + O2 + H+ + 4,4-Dimethyl-5alpha-cholest-7-en-3beta-ol <=> H2O + NAD + 4beta-Hydroxymethyl-4alpha-methyl-5alpha-cholest-7-en-3beta-ol (rxn03104; conditional)
S-Adenosyl-L-methionine + 3',4',5,6-Tetrahydroxy-3,7-dimethoxyflavone <=> S-Adenosyl-homocysteine + 3',4',5-Trihydroxy-3,6,7-trimethoxyflavone (rxn03105; conditional)
H2O + 3-D-Glucuronosyl-N2,6-disulfo-beta-D-glucosamine <=> Glucuronate + N2,6-Disulfo-D-glucosamine (rxn03110; conditional)
O2 + Methane + MPTP <=> H+ + Methanol + 1-Methyl-4-phenyl-1,2,3,6-tetrahydropyridine N-oxide (rxn03117; gapfilling)
H2O + 5-(3,4-Diacetoxybut-1-ynyl)-2,2'-bithiophene <=> Acetate + H+ + 5-(3-Hydroxy-4-acetoxybut-1-ynyl)-2,2'-bithiophene (rxn03119; conditional)
H2O + D-Galactosyl-3-(N-acetyl-beta-D-galactosaminyl)-L-serine <=> L-Serine + D-Galactosyl-3-N-acetyl-beta-D-galactosamine (rxn03121; conditional)
CMP-N-acetylneuraminate + N-Acetyllactosamine <=> CMP + H+ + alpha-N-Acetylneuraminyl-2,6-beta-D-galactosyl-1,4-N-acetyl-beta-D- glucosamine (rxn03124; conditional)
(E)-2-(2-Furyl)-3-(5-nitro-2-furyl)acrylamide <=> (Z)-2-(2-Furyl)-3-(5-nitro-2-furyl)acrylamide (rxn03125; conditional)
  requires: furylfuramide isomerase (EC 5.2.1.6)
NADP + Alprostadil <=> NADPH + H+ + (13E)-11alpha-Hydroxy-9,15-dioxoprost-13-enoate (rxn03131; conditional)
  requires: 15-hydroxyprostaglandin dehydrogenase (NADP+) (EC 1.1.1.197)
PGA1 <=> Prostaglandin C1 (rxn03138; conditional)
UDP-glucose + Nuatigenin <=> UDP + H+ + (20S,22S,25S)-22,25-Epoxyfurost-5-ene-3beta,26-diol 3-O-beta-D-glucoside (rxn03143; conditional)
UDP-glucose + DIMBOA <=> UDP + H+ + DIMBOA glucoside (rxn03144; conditional)
O2 + 5-Amino-4-chloro-2-(2,3-dihydroxyphenyl)-3(2H)-pyridazinone <=> 2 H+ + 5-Amino-4-chloro-2-(2-hydroxymuconoyl)-3(2H)-pyridazinone (rxn03157; conditional)
  requires: chloridazon-catechol dioxygenase (EC 1.13.11.36)
H2O + Methyl (2E,6E)-(10R,11S)-10,11-epoxy-3,7,11-trimethyltrideca-2,6-dienoate <=> H+ + Methanol + (2E,6E)-10,11-Epoxy-3,7,11-trimethyltridecadienoic acid (rxn03160; conditional)
  requires: juvenile-hormone esterase (EC 3.1.1.59)
H2O + Hepoxilin A3 <=> Trioxilin A3 (rxn03161; conditional)
  requires: hepoxilin-epoxide hydrolase (EC 3.3.2.7)
UDP-N-acetylglucosamine + 1,3-alpha-D-Mannosyl-1,2-alpha-D-mannosyl-1,2-alpha-D-mannosyl-D- mannose <=> UDP + H+ + 1,3-alpha-D-Mannosyl-(1,2-N-acetyl-alpha-D-glucosaminyl)-1,2-alpha- D-mannosyl-1,2-alpha-D-mannosyl-D-mannose (rxn03166; conditional)
NADP + (+/-)-Dihydrobunolol <=> NADPH + H+ + (+/-)-Bunolol (rxn03169; conditional)
  requires: dihydrobunolol dehydrogenase (EC 1.1.1.160)
UDP-N-acetylglucosamine + beta-D-Galactosyl-1,3-(N-acetyl-D-glucosaminyl-1,6)-N-acetyl-D- galactosaminyl-R <=> UDP + H+ + N-Acetyl-beta-D-glucosaminyl-1,3-beta-D-galactosyl-1,3-(N-acetyl- beta-D-glucosaminyl-1,6)-N-acetyl-D-galactosaminyl-R (rxn03171; gapfilling)
UDP-N-acetylglucosamine + alpha-D-Mannosyl-1,6-(N-acetyl-beta-D-glucosaminyl-1,2-alpha-D- mannosyl-1,3)-beta-D-mannosyl-R <=> UDP + H+ + N-Acetyl-beta-D-glucosaminyl-1,2-alpha-D-mannosyl-1,6-(N-acetyl- beta-D-glucosaminyl-1,2-alpha-D-mannosyl-1,3)-beta-D-mannosyl-R (rxn03178; conditional)
UDP-N-acetylglucosamine + 3-(2-[N-Acetyl-beta-D-glucosaminyl]-alpha-D-mannosyl)-beta-D- mannosyl-R <=> UDP + H+ + 3-(2,4-Bis[N-acetyl-beta-D-glucosaminyl]-alpha-D-mannosyl)-beta-D- mannosyl-R (rxn03186; conditional)
4alpha-Methylcholesta-8-en-3beta-ol <=> Methostenol (rxn03192; conditional)
NADPH + H+ + 4-Androsten-16alpha-ol-3,17-dione <=> NADP + 16alpha-Hydroxydehydroepiandrosterone (rxn03199; gapfilling)
S-Adenosyl-L-methionine + (R,S)-Tetrahydrobenzylisoquinoline <=> S-Adenosyl-homocysteine + H+ + N-Methyl-(R,S)-tetrahydrobenzylisoquinoline (rxn03226; conditional)
S-Adenosyl-L-methionine + Norlaudanosoline <=> S-Adenosyl-homocysteine + H+ + 6-O-Methylnorlaudanosoline (rxn03228; conditional)
S-Adenosyl-L-methionine + (S)-Tetrahydroprotoberberine <=> S-Adenosyl-homocysteine + H+ + cis-N-Methyl-(S)-7,8,13,14-tetrahydroprotoberberine (rxn03229; conditional)
1-Alkyl-2-arachidonyl-sn-glycero-3-phosphocholine + 1-Radyl-2-lyso-sn-glycero-3-phosphoethanolamine <=> 1-Alkyl-sn-glycero-3-phosphocholine + 1-Alkyl-2-arachidonyl-sn-glycero-3-phosphoethanolamine (rxn03230; conditional)
Phaseollidin hydrate <=> H2O + Phaseollidin (rxn03233; conditional)
NAD + 4-Androsten-11beta-ol-3,17-dione <=> NADH + H+ + Adrenosterone (rxn03255; gapfilling)
H2O + ATP + Selenomethionine <=> Phosphate + PPi + Se-Adenosylselenomethionine (rxn03264; conditional)
NADP + GDP-L-rhamnose <=> NADPH + H+ + GDP-4-oxo-L-rhamnose (rxn03269; gapfilling)
4-Carboxy-4-hydroxy-2-oxoadipate <=> H2O + 4-Carboxy-2-oxo-3-hexenedioate (rxn03272; conditional)
NADPH + O2 + H+ + 5-Cholestene <=> H2O + NADP + 5,6beta-Epoxy-5beta-cholestane (rxn03277; conditional)
NAD + 5beta-Cholestane-3alpha,7alpha,26-triol <=> NADH + H+ + 3alpha,7alpha-Dihydroxy-5beta-cholestan-26-al (rxn03282; conditional)
  requires: alcohol dehydrogenase (EC 1.1.1.1)
Glycine + Chenodeoxyglycocholoyl-CoA <=> CoA + 2 H+ + Chenodeoxyglycocholate (rxn03298; gapfilling)
NAD + Tetrahydrocorticosterone <=> NADH + H+ + 5beta-Pregnane-3alpha,21-diol-11,20-dione (rxn03309; gapfilling)
NADPH + H+ + Cortodoxone <=> NADP + 17alpha,21-Dihydroxypregnenolone (rxn03319; gapfilling)
H2O + 2-Hydroxyhepta-2,4-dienedioate <=> 4-Hydroxy-2-ketopimelate (rxn03347; conditional)
4-(2-Amino-5-hydroxyphenyl)-2,4-dioxobutanoate <=> H2O + 6-Hydroxykynurenate (rxn03363; gapfilling)
CO2 + 5-(2'-Formylethyl)-4,6-dihydroxypicolinate <=> 2 H+ + 5-(3'-Carboxy-3'-oxopropyl)-4,6-dihydroxypicolinate (rxn03367; gapfilling)
ATP + Adenylylselenate <=> ADP + H+ + 3'-Phosphoadenylylselenate (rxn03372; conditional)
NADPH + O2 + H+ + 2-Hexaprenylphenol <=> H2O + NADP + 2-Hexaprenyl-6-hydroxyphenol (rxn03388; conditional)
S-Adenosyl-L-methionine + Luteolin <=> S-Adenosyl-homocysteine + 3-Methoxyapigenin (rxn03410; conditional)
Retinene 2 <=> 11-cis-Dehydroretinal (rxn03416; gapfilling)
H+ + 4-Hydroxy-L-threonine <=> CO2 + 3-Aminopropane-1,2-diol (rxn03447; conditional)
H2O + CPD-19631 <=> Galactose + GA2 (rxn03462; conditional)
  requires: beta-galactosidase (EC 3.2.1.23)
NAD + Galactitol 1-phosphate <=> NADH + H+ + L-Tagatose 6-phosphate (rxn03489; conditional)
  requires: galactitol-1-phosphate 5-dehydrogenase (EC 1.1.1.251)
O2 + 6-Chlorohydroxyquinol <=> 2 H+ + 2-Chloromaleylacetate (rxn03493; gapfilling)
NADH + O2 + 2 H+ + Quinolin-4-ol <=> H2O + NAD + Quinoline-3,4-diol (rxn03494; conditional)
  requires: 4-hydroxyquinoline 3-monooxygenase (EC 1.14.13.62)
O2 + 2-Methylquinoline-3,4-diol <=> H+ + CO + N-Acetylanthranilate (rxn03495; conditional)
  requires: 3-hydroxy-2-methylquinolin-4-one 2,4-dioxygenase (EC 1.13.11.48)
NADH + O2 + H+ + 2-Quinolone <=> NAD + 2,5,6-Trihydroxy-5,6-dihydroquinoline (rxn03497; conditional)
NADH + O2 + H+ + 2-Quinolone <=> H2O + NAD + Quinolin-2,8-diol (rxn03498; conditional)
S-Adenosyl-L-methionine + Norcoclaurine <=> S-Adenosyl-homocysteine + H+ + Coclaurine (rxn03500; conditional)
H+ + Carboxyphosphonoenolpyruvate <=> CO2 + (Hydroxyphosphinyl)pyruvate (rxn03501; conditional)
H2O + Lacto-N-tetraose <=> Lacto-N-biose + beta-D-Gal-(1->4)-D-Glc (rxn03502; conditional)
H2O + Phthalylamide <=> Phthalate + Substituted amine (rxn03503; conditional)
H2O + Methylenediurea <=> NH3 + N-(Carboxyaminomethyl)urea (rxn03506; conditional)
2 H+ + N-(Carboxyaminomethyl)urea <=> CO2 + N-(Aminomethyl)urea (rxn03507; conditional)
H+ + 2-Aryl-2-methylmalonate <=> CO2 + 2-Arylpropionate (rxn03509; conditional)
16-alpha-Hydroxypregnenolone <=> H2O + 16,17-Didehydropregnenolone (rxn03510; conditional)
O2 + 2-Hydroxypropylphosphonate <=> H2O2 + Fosfomycin (rxn03518; gapfilling)
H2O + NADP + Pyrogallol <=> NADPH + O2 + H+ + Resorcin (rxn03564; gapfilling)
H2O + DNTP <=> H+ + H2S + Paraoxon (rxn03572; gapfilling)
H2O + 2-Hydroxy-5-methyl-cis,cis-muconic semialdehyde <=> Formate + H+ + 2-Oxohex-trans-4-enoate (rxn03608; conditional)
NAD + cis-1,2-Dihydroxy-1,2-dihydrodibenzothiophene <=> NADH + H+ + 1,2-Dihydroxydibenzothiophene (rxn03621; conditional)
NAD + 5,6-Dihydroxy-3-methyl-2-oxo-1,2,5,6-tetrahydroquinoline <=> NADH + H+ + 5,6-Dihydroxy-3-methyl-2-oxo-1,2-dihydroquinoline (rxn03623; conditional)
NAD + (1S,3R,4S)-3,4-Dihydroxycyclohexane-1-carboxylate <=> NADH + H+ + (1S,4S)-4-Hydroxy-3-oxocyclohexane-1-carboxylate (rxn03626; conditional)
  requires: hydroxycyclohexanecarboxylate dehydrogenase (EC 1.1.1.166)
O2 + 8'-apo-beta-Carotenol <=> 14'-apo-beta-Carotenal + 2-Methyl-6-oxohepta-2,4-dienal (rxn03629; gapfilling)
H2O + O2 + N-Methylputrescine <=> NH3 + H2O2 + 4-Methylaminobutanal (rxn03639; conditional)
H+ + Methylmalonyl-CoA <=> CO2 + Propionyl-CoA (rxn03674; conditional)
O2 + 2 2,4,5-Trichlorophenoxyacetic acid <=> 2 Glyoxalate + 2 2,4,5-Trichlorophenol (rxn03718; gapfilling)
O2 + 2 Ethylenzene <=> 2 1-Phenylethanol (rxn03725; gapfilling)
H2O + 12-Dehydrotetracycline <=> Oxytetracycline (rxn03759; gapfilling)
H2O + NADP + 4-Hydroxy-6-methylpretetramide <=> NADPH + H+ + 4-Dedimethylamino-4-oxo-anhydrotetracycline (rxn03760; gapfilling)
dTDP-4-oxo-2,6-dideoxy-alpha-D-glucose <=> dTDP-4-oxo-2,6-dideoxy-L-glucose (rxn03816; conditional)
CO2 + Styrene <=> 3-Isochromanone (rxn03828; gapfilling)
NH3 + Chorismate <=> H2O + ADC (rxn03840; gapfilling)
H2O + 6-Oxo-2-hydroxycyclohexane-1-carboxyl-CoA <=> H+ + 3-Hydroxypimelyl-CoA (rxn03872; conditional)
H2O + 6-Hydroxycyclohex-1-enecarbonyl-CoA <=> 2,6-Dihydroxycyclohexane-1-carboxyl-CoA (rxn03881; conditional)
Isopentenyldiphosphate + Farnesylfarnesylgeraniol <=> PPi + all-trans-Heptaprenyl diphosphate + (-)-beta-Phellandrene (rxn03890; gapfilling)
H2O + DKDI => H+ + DKH (rxn03931; conditional)
  requires: Epi-inositol hydrolase (EC 3.7.1.-)
H2O + 3'-Keto-3'-deoxy-ATP <=> PPi + H+ + 3'-Keto-3'-deoxy-AMP (rxn03939; gapfilling)
NAD + Sulcatol <=> NADH + H+ + Sulcatone (rxn03948; conditional)
  requires: sulcatone reductase (EC 1.1.1.260)
NADP + 1,5-Anhydroglucitol <=> NADPH + H+ + 1,5-Anhydro-D-fructose (rxn03952; conditional)
  requires: 1,5-anhydro-D-fructose reductase (EC 1.1.1.263)
NAD + 2-(R)-Hydroxypropyl-CoM <=> NADH + H+ + 2-Oxopropyl-CoM (rxn03959; conditional)
  requires: 2-(R)-hydroxypropyl-CoM dehydrogenase (EC 1.1.1.268)
NAD + 2-(S)-Hydroxypropyl-CoM <=> NADH + H+ + 2-Oxopropyl-CoM (rxn03960; conditional)
  requires: 2-(S)-hydroxypropyl-CoM dehydrogenase (EC 1.1.1.269)
NADP + Lophenol <=> NADPH + H+ + 4alpha-Methyl-5alpha-cholest-7-en-3-one (rxn03961; conditional)
  requires: 3-keto-steroid reductase (EC 1.1.1.270)
NADP + (S)-3-Sulfolactate <=> NADPH + H+ + 3-Sulfopyruvate (rxn03964; conditional)
  requires: (R)-2-hydroxyacid dehydrogenase (EC 1.1.1.272)
O2 + D-Mannitol <=> H2O2 + D-Mannose (rxn03968; conditional)
  requires: D-mannitol oxidase (EC 1.1.3.40)
NADP + CoA + GSH <=> NADPH + H+ + CoA-glutathione (rxn03980; conditional)
NAD + 2 Mycothiol <=> NADH + H+ + Mycothione (rxn03981; conditional)
NADP + 2 Mycothiol <=> NADPH + H+ + Mycothione (rxn03982; conditional)
O2 + 3-Hydroxy-1H-quinolin-4-one <=> CO + Formylanthranilate (rxn03985; gapfilling)
O2 + 3-Hydroxy-2-methyl-1H-quinolin-4-one <=> CO + N-Acetylanthranilate (rxn03986; gapfilling)
NADPH + O2 + H+ + 4,4-Dimethyl-5alpha-cholest-7-en-3beta-ol <=> H2O + NADP + 4beta-Hydroxymethyl-4alpha-methyl-5alpha-cholest-7-en-3beta-ol (rxn04001; conditional)
H2O + NAD + Phosphonate <=> NADH + Phosphate + 2 H+ (rxn04004; conditional)
S-Adenosyl-L-methionine + 2,4,6-Trichlorophenol <=> S-Adenosyl-homocysteine + 2,4.6-Trichloroanisole (rxn04008; conditional)
S-Adenosyl-L-methionine + 3'-Demethylstaurosporine <=> S-Adenosyl-homocysteine + H+ + Staurosporine (rxn04010; conditional)
L-threo-3-Hydroxyaspartate <=> NH3 + Oxaloacetate (rxn04011; conditional)
S-Adenosyl-L-methionine + Cycloartenol <=> S-Adenosyl-homocysteine + H+ + (24R)-24-Methylcycloarta-25-en-3-beta-ol (rxn04013; conditional)
2-(R)-Hydroxypropyl-CoM <=> CoM + (R)-1,2-Epoxypropane (rxn04014; conditional)
2-(S)-Hydroxypropyl-CoM <=> CoM + (S)-1,2-Epoxypropane (rxn04015; conditional)
S-Adenosyl-L-methionine + trans-Aconitate <=> S-Adenosyl-homocysteine + (E)-2-(Methoxycarbonylmethyl)butenedioate (rxn04017; conditional)
H2O + 2 H+ + Thiocyanate <=> NH3 + Carbonyl sulfide (rxn04031; conditional)
H2O + beta-Primeveroside <=> Alcohol + beta-Primeverose (rxn04035; conditional)
H2O + S-Adenosyl-L-methionine + Cobalt-precorrin 5 <=> S-Adenosyl-homocysteine + 2 H+ + Acetaldehyde + Cobalt-precorrin 6 (rxn04049; conditional)
2 S-Adenosyl-L-methionine + Cobalt-precorrin 6B <=> CO2 + 2 S-Adenosyl-homocysteine + H+ + Cobalt-precorrin 8 (rxn04051; conditional)
O2 + Inosine <=> H2O + H+ + 9-Riburonosylhypoxanthine (rxn04054; conditional)
  requires: nucleoside oxidase (EC 1.1.3.28)
NADP + 2-Dehydro-D-gluconate <=> NADPH + H+ + 2,5-diketo-D-gluconate (rxn04056; conditional)
  requires: 2,5-didehydrogluconate reductase (EC 1.1.1.274)
H2O + O2 + N-Ethylglycine <=> H2O2 + Glyoxalate + Ethylamine (rxn04094; conditional)
UDP-glucose + Undecaprenyl diphospho N-acetyl-glucosamine <=> UDP + H+ + beta-D-Glucosyl-1,4-N-acetyl-D-glucosaminyldiphosphoundecaprenol (rxn04130; conditional)
UDP-glucose + Indoxyl <=> UDP + H+ + Indican (rxn04131; conditional)
H2O + 5-Hydroxyisourate => CO2 + (R)-Allantoin (rxn04132; spontaneous)
H2O + 5-Hydroxyisourate => CO2 + Allantoin (rxn04133; spontaneous)
NADP + 3beta-Hydroxy-5beta-pregnane-20-one <=> NADPH + H+ + 5beta-Pregnane-3,20-dione (rxn04141; conditional)
  requires: 3beta-hydroxy-5beta-steroid dehydrogenase (EC 1.1.1.277)
Copalyl diphosphate <=> PPi + Pimaradiene (rxn04173; conditional)
2 S-Adenosyl-L-methionine + dTDP-3-amino-3,4,6-trideoxy-D-glucose <=> 2 S-Adenosyl-homocysteine + 2 H+ + dTDP-D-desosamine (rxn04289; gapfilling)
O2 + beta-Amyrin <=> Soyasapogenol B (rxn04362; gapfilling)
Eicosapentaenoic acid <=> (5Z,7E,9E,14Z,17Z)-Eicosapentaenoate (rxn04363; conditional)
S-Adenosyl-L-methionine + Homoprotocatechuate <=> S-Adenosyl-homocysteine + H+ + 3-Methoxy-4-hydroxyphenylacetate (rxn04380; gapfilling)
Ethylene + Mirtillin <=> Enin (rxn04405; gapfilling)
Naringenin <=> H2O + H+ + Daidzein (rxn04407; gapfilling)
NADPH + 2 H+ + Dehydroferreirin <=> NADP + Ferreirin (rxn04418; conditional)
Chorismate <=> Pyruvate + SALC (rxn04455; gapfilling)
H+ + 2-Decarboxytetrangomycin <=> CO2 + Tetrangomycin (rxn04484; gapfilling)
100-1 + dTDP-beta-D-olivose <=> H+ + dTDP + Urdamycin B (rxn04495; gapfilling)
104-2 + dTDP-beta-D-olivose + dTDP-beta-L-rhodinose <=> 2 H+ + 2 dTDP + 124-1 (rxn04497; gapfilling)
Urdamycinone F + dTDP-beta-D-olivose + 2 dTDP-beta-L-rhodinose <=> 3 H+ + 3 dTDP + Urdamycin F (rxn04499; gapfilling)
Urdamycin G + dTDP-beta-D-olivose <=> H+ + dTDP + Urdamycin A (rxn04503; gapfilling)
3 H+ + Tetracenomycin F2 <=> CO + Tetracenomycin M (rxn04537; gapfilling)
H+ + Tetracenomycin F1 <=> CO2 + Decarboxytetracenomycin F1 (rxn04539; gapfilling)
H+ + Tetracenomycin D3 <=> CO2 + Tetracenomycin D1 (rxn04542; gapfilling)
H+ + Tetracenomycin B3 <=> CO2 + Tetracenomycin B1 (rxn04543; gapfilling)
Premithramycinone + dTDP-beta-D-olivose <=> H+ + dTDP + Premithramycin A1 (rxn04548; gapfilling)
S-Adenosyl-L-methionine + dTDP-rhamnose <=> S-Adenosyl-homocysteine + H+ + dTDP-5-dimethyl-L-lyxose (rxn04577; gapfilling)
ATP + 3-Dimethylallyl-4-hydroxybenzoate + 3-Amino-4,7-dihydroxy-8-methylcoumarin <=> PPi + AMP + Novobiocic acid (rxn04585; gapfilling)
H+ + 3-Dimethylallyl-4-hydroxybenzoate + 3-Amino-4,7-dihydroxy-8-chlorocoumarin <=> H2O + Chlorobiocic acid (rxn04591; gapfilling)
2 NADPH + O2 + 3 H+ + Apigenin <=> H2O + 2 NADP + 2-Hydroxy-2,3-dihydrogenistein (rxn04607; conditional)
UDP-glucose + Quercetin <=> UDP + 2 H+ + Quercimeritrin (rxn04625; conditional)
Malonyl-CoA + Cosmetin <=> CoA + Apigenin 7-(6''-malonylglucoside) (rxn04636; conditional)
H2O + 2-Chloro-3-oxoadipate <=> Succinate + H+ + Chloroacetic acid (rxn04670; gapfilling)
CO2 + Tetralin <=> H+ + 5,6,7,8-Tetrahydro-2-naphthoic acid (rxn04710; gapfilling)
Neurosporene <=> alpha-Zeacarotene (rxn04769; conditional)
gamma-Carotene <=> alpha-Carotene (rxn04774; gapfilling)
ATP + Lombricine <=> ADP + H+ + N-Phospholombricine (rxn04785; conditional)
GDP-4-dehydro-D-rhamnose <=> GDP-4-keto-6-L-deoxygalactose (rxn04865; conditional)
  requires: GDP-L-fucose synthase (EC 1.1.1.271)
H2O + 2-(S-Glutathionyl)acetyl chloride <=> 2 H+ + Cl- + 2-S-Glutathionyl acetate (rxn04900; gapfilling)
NAD + D-Mannitol <=> NADH + H+ + D-Mannose (rxn04933; conditional)
  requires: mannitol dehydrogenase (EC 1.1.1.255)
NADP + 3beta-Hydroxy-5alpha-pregnane-20-one <=> NADPH + H+ + 5alpha-Pregnane-3,20-dione (rxn04936; conditional)
  requires: 3beta-hydroxy-5alpha-steroid dehydrogenase (EC 1.1.1.278)
NADP + Lactaldehyde <=> NADPH + H+ + 2-Oxopropanal (rxn04937; conditional)
  requires: methylglyoxal reductase (NADPH-dependent) (EC 1.1.1.283)
NAD + 2'-Deoxymugineic acid <=> NADH + H+ + 3''-Deamino-3''-oxonicotianamine (rxn04939; conditional)
  requires: 3''-deamino-3''-oxonicotianamine reductase (EC 1.1.1.285)
NADP + 2'-Deoxymugineic acid <=> NADPH + H+ + 3''-Deamino-3''-oxonicotianamine (rxn04940; conditional)
  requires: 3''-deamino-3''-oxonicotianamine reductase (EC 1.1.1.285)
NAD + L-Iditol <=> NADH + H+ + L-Sorbose (rxn04943; conditional)
  requires: L-iditol 2-dehydrogenase (EC 1.1.1.14)
NAD + L-Hydroxyproline <=> NADH + 2 H+ + 4-Oxoproline (rxn04944; conditional)
  requires: 4-oxoproline reductase (EC 1.1.1.104)
O2 + L-2-Hydroxyphytanate <=> H2O2 + 2-Oxophytanate (rxn04949; conditional)
  requires: hydroxyphytanate oxidase (EC 1.1.3.27)
O2 + Xylitol <=> H2O2 + Xylose (rxn04950; conditional)
  requires: alditol oxidase (EC 1.1.3.41)
H2O + NAD + Fluoroacetaldehyde <=> NADH + 2 H+ + HFA (rxn04951; conditional)
NADH + O2 + H+ <=> NAD + H2O2 (rxn04957; conditional)
  requires: NAD(P)H oxidase (EC 1.6.3.1)
NADPH + O2 + H+ <=> NADP + H2O2 (rxn04958; conditional)
  requires: NAD(P)H oxidase (EC 1.6.3.1)
NH3 + Hydroxylamine <=> H2O + H+ + Hydrazine (rxn04959; conditional)
NADP + 2 CoA <=> NADPH + H+ + CoA-disulfide (rxn04960; conditional)
O2 + Acetylacetone <=> Acetate + H+ + 2-Oxopropanal (rxn04964; conditional)
  requires: acetylacetone-cleaving enzyme (EC 1.13.11.50)
NADPH + O2 + H+ + (E)-Cinnamate <=> H2O + NADP + 2-Coumarate (rxn04970; gapfilling)
NADPH + O2 + H+ + 2,3,5,6-Tetrachlorophenol <=> H2O + NADP + Tetrachlorohydroquinone (rxn04972; conditional)
NADPH + O2 + Liquiritigenin <=> H2O + NADP + Licodione (rxn04977; conditional)
NADPH + O2 + H+ + Phenylacetone <=> H2O + NADP + benzylacetate (rxn04980; conditional)
NADPH + O2 + H+ + 5beta-Cholestane-3alpha,7alpha-diol <=> H2O + NADP + 3alpha,7alpha,12alpha-Trihydroxycoprostane (rxn04983; conditional)
NADPH + O2 + H+ + Taurochenodeoxycholate <=> H2O + NADP + Taurohyocholate (rxn04984; conditional)
  requires: taurochenodeoxycholate 6alpha-hydroxylase (EC 1.14.13.97)
O2 + Isosalipurpol <=> H2O + Aureusidin (rxn05000; conditional)
O2 + 2 Eriodictyol chalcone <=> 2 H2O + 2 Aureusidin (rxn05001; conditional)
S-Adenosyl-L-methionine + Isoliquiritigenin <=> S-Adenosyl-homocysteine + H+ + 2'-O-Methylisoliquiritigenin (rxn05009; conditional)
2 alpha,alpha'-Trehalose 6-mycolate <=> TRHL + alpha,alpha'-Trehalose 6,6'-bismycolate (rxn05015; conditional)
Phosphate + 2-alpha-D-Glucosyl-D-glucose <=> D-Glucose + beta-D-Glucose 1-phosphate (rxn05025; conditional)
H2O + Deoxycholoyl-CoA <=> CoA + H+ + Deoxycholate (rxn05048; conditional)
H2O + 5'-Ribonucleotide <=> Phosphate + Ribonucleoside (rxn05050; conditional)
H2O + N8-Acetylspermidine <=> Acetate + Spermidine (rxn05052; conditional)
H2O + N-Acetylphenylethylamine <=> Acetate + Phenethylamine (rxn05053; conditional)
H2O + N-Benzylformamide <=> Formate + Benzylamine (rxn05055; conditional)
H2O + Cyanuric acid <=> CO2 + Biuret (rxn05057; conditional)
H2O + 2'-Hydroxybiphenyl-2-sulfinate <=> Sulfite + 2-Biphenylol (rxn05060; conditional)
H+ + D-Dopachrome <=> CO2 + DHI (rxn05062; conditional)
7alpha,12alpha-Dihydroxy-3-oxochol-4-enoate <=> H2O + 12alpha-Hydroxy-3-oxochola-4,6-dienoate (rxn05066; conditional)
alpha-Maltose <=> Maltose (rxn05067; conditional)
NADH + H+ + (S)-usnate <=> NAD + 2-Acetyl-6-(3-acetyl-2,4,6-trihydroxy-5-methylphenyl)-3-hydroxy-6- methyl-2,4-cyclohexadien-1-one (rxn05084; conditional)
  requires: (S)-usnate reductase (EC 1.1.1.199)
3 O2 + 6-(2-Amino-2-carboxyethyl)-7,8-dioxo-7,8-dihydroquinoline-2,4- dicarboxylate <=> 2 H2O + 2 H2O2 + H+ + Pyrroloquinoline-quinone (rxn05086; gapfilling)
NAD + Tetrahydropteridine <=> NADH + H+ + Dihydropteridine (rxn05087; conditional)
  requires: 6,7-dihydropteridine reductase (EC 1.5.1.34)

These steps belong to the pathway Other reactions. (part 2 of 10)